Drug: Duoperone fumarate (USAN)
KEGG drug D03921

[Properties]
- Formula: C28H26F4N2OS. C4H4O4
- Exact mass: 630.1812
- Mol weight: 630.65

[Efficacy]
- Antipsychotic

[Class]
- Neuropsychiatric agent
- DG03200  Antipsychotic agent
- DG01940  Butyrophenone derivative

[Classification]
- Drug groups > Neuropsychiatric agent > DG03200  Antipsychotic agent > DG01940  Butyrophenone derivative

[Comment]
- Butyrophenone derivative
- Neuroleptic

[Cross-references]
- CAS: 62030-89-1
- PubChem: 47205910
- LigandBox: D03921
